Organism: Kluyveromyces lactis (strain ATCC 8585 / CBS 2359 / DSM 70799 / NBRC 1267 / NRRL Y-1140 / WM37) (Yeast) (Candida sphaerica)

Sub-pathway: protein N(6)-(lipoyl)lysine from octanoyl-[acyl-carrier-protein]
Step 1 of 2: Octanoyltransferase, mitochondrial, gene LIPB (KLLA0D18777g), UniProt O13476, EC 2.3.1.181
  octanoyl-[ACP] + L-lysyl-[protein] = N(6)-octanoyl-L-lysyl-[protein] + holo-[ACP] + H(+) [RHEA:17665]
  Location: Mitochondrion
  Function: Catalyzes the transfer of endogenously produced octanoic acid from octanoyl-acyl-carrier-protein onto the lipoyl domains of lipoate-dependent enzymes. Lipoyl-ACP can also act as a substrate although octanoyl-ACP is likely to be the physiological substrate (By similarity).
Step 2 of 2: Lipoyl synthase, mitochondrial, gene KLLA0F00836g, UniProt Q6CLS2, EC 2.8.1.8
  [[Fe-S] cluster scaffold protein carrying a second [4Fe-4S](2+) cluster] + N(6)-octanoyl-L-lysyl-[protein] + 2 oxidized [2Fe-2S]-[ferredoxin] + 2 S-adenosyl-L-methionine + 4 H(+) = [[Fe-S] cluster scaffold protein] + N(6)-[(R)-dihydrolipoyl]-L-lysyl-[protein] + 4 Fe(3+) + 2 hydrogen sulfide + 2 5'-deoxyadenosine + 2 L-methionine + 2 reduced [2Fe-2S]-[ferredoxin] [RHEA:16585]
  Cofactors: [4Fe-4S] cluster
  Location: Mitochondrion
  Evidence for the pathway: by sequence model

Pathway: protein lipoylation via endogenous pathway (protein modification) in Kluyveromyces lactis (strain ATCC 8585 / CBS 2359 / DSM 70799 / NBRC 1267 / NRRL Y-1140 / WM37) (Yeast) (Candida sphaerica).
